4 reactions in ModelSEED biochemistry, ordered through shared intermediates.

1. trans,trans-Farnesyl-diphosphate:isopentenyl-diphosphate farnesyltranstransferase (rxn01486): Isopentenyldiphosphate + Farnesyldiphosphate => PPi + Geranylgeranyl diphosphate. EC 2.5.1.29
2. Geranyl-diphosphate diphosphohydrolase (rxn14009): H2O + Geranylgeranyl diphosphate => PPi + Geranylgeraniol. EC 3.1.7.5
3. Geranylgeraniol,NADPH:oxygen oxidoreductase (18-hydroxylating) (rxn15986): NADPH + O2 + H+ + Geranylgeraniol => H2O + NADP + Plaunotol. EC 1.14.13.110
4. unnamed reaction (rxn40499): O2 + Geranylgeraniol + Reduced flavin <=> H2O + H+ + Flavin + Plaunotol. EC 1.14.14.146

These steps belong to the MetaCyc pathway plaunotol biosynthesis.
Classes: Diterpenoid Biosynthesis; Terpenoid Biosynthesis; Secondary Metabolite Biosynthesis
Contains: geranylgeranyl diphosphate biosynthesis